Left side:
- L-aspartyl-tRNA(Asn): GENERIC:9677; reactive part 3'-O-adenylyl -L-aspartate group (CHEBI:78516)
- ATP [ATP(4−)]: CHEBI:30616; formula C10H12N5O13P3, charge -4; SMILES Nc1ncnc2c1ncn2[C@@H]1O[C@H](COP(=O)([O-])OP(=O)([O-])OP(=O)([O-])[O-])[C@@H](O)[C@H]1O
Right side:
- 4-phospho-L-aspartyl-tRNA(Asn): GENERIC:15033; reactive part 3'-(4-phosphooxy-L-aspartate)adenylyl group (CHEBI:142450)
- ADP [ADP(3−)]: CHEBI:456216; formula C10H12N5O10P2, charge -3; SMILES Nc1ncnc2c1ncn2[C@@H]1O[C@H](COP(=O)([O-])OP(=O)([O-])[O-])[C@@H](O)[C@H]1O
- H(+) [hydron]: CHEBI:15378; formula H, charge 1; SMILES [H+]
Reaction SMILES (left to right): *P(=O)([O-])OC[C@H]1O[C@@H](N2C=NC3=C2N=CN=C3N)[C@H](O)[C@@H]1OC(=O)[C@@H]([NH3+])CC(=O)[O-].NC1=NC=NC2=C1N=CN2[C@@H]1O[C@H](COP(=O)([O-])OP(=O)([O-])OP(=O)([O-])[O-])[C@@H](O)[C@H]1O>>*P(=O)([O-])OC[C@H]1O[C@@H](N2C=NC3=C2N=CN=C3N)[C@H](O)[C@@H]1OC(=O)[C@@H](N)CC(=O)OP(=O)([O-])[O-].NC1=NC=NC2=C1N=CN2[C@@H]1O[C@H](COP(=O)([O-])OP(=O)([O-])[O-])[C@@H](O)[C@H]1O.[H+]
Status: approved, chemically balanced.

- Elusimicrobium minutum (strain Pei191): gatB, Aspartyl/glutamyl-tRNA(Asn/Gln) amidotransferase subunit B (B2KE80; by sequence model)
- Endomicrobium trichonymphae: gatB, Aspartyl/glutamyl-tRNA(Asn/Gln) amidotransferase subunit B (B1GZD2; by sequence model)
- Enterococcus faecalis (strain ATCC 700802 / V583): gatB, Aspartyl/glutamyl-tRNA(Asn/Gln) amidotransferase subunit B (Q837V2; by sequence model)
- Erythrobacter litoralis (strain HTCC2594): gatB, Aspartyl/glutamyl-tRNA(Asn/Gln) amidotransferase subunit B (Q2ND71; by sequence model)
- Finegoldia magna (strain ATCC 29328 / DSM 20472 / WAL 2508) (Peptostreptococcus magnus): gatB, Aspartyl/glutamyl-tRNA(Asn/Gln) amidotransferase subunit B (B0RZW3; by sequence model)
- Francisella tularensis subsp. holarctica (strain FTNF002-00 / FTA): gatB, Aspartyl/glutamyl-tRNA(Asn/Gln) amidotransferase subunit B (A7NEM0; by sequence model)
- Francisella tularensis subsp. holarctica (strain LVS): gatB, Aspartyl/glutamyl-tRNA(Asn/Gln) amidotransferase subunit B (Q2A1D9; by sequence model)
- Francisella tularensis subsp. holarctica (strain OSU18): gatB, Aspartyl/glutamyl-tRNA(Asn/Gln) amidotransferase subunit B (Q0BK41; by sequence model)
- Francisella tularensis subsp. mediasiatica (strain FSC147): gatB, Aspartyl/glutamyl-tRNA(Asn/Gln) amidotransferase subunit B (B2SEM7; by sequence model)
- Francisella tularensis subsp. novicida (strain ATCC 15482 / CCUG 33449 / U112): gatB, Aspartyl/glutamyl-tRNA(Asn/Gln) amidotransferase subunit B (A0Q8I1; by sequence model)
- Francisella tularensis subsp. tularensis (strain FSC 198): gatB, Aspartyl/glutamyl-tRNA(Asn/Gln) amidotransferase subunit B (Q14K48; by sequence model)
- Francisella tularensis subsp. tularensis (strain SCHU S4 / Schu 4): gatB, Aspartyl/glutamyl-tRNA(Asn/Gln) amidotransferase subunit B (Q5NIP5; by sequence model)
- Francisella tularensis subsp. tularensis (strain WY96-3418): gatB, Aspartyl/glutamyl-tRNA(Asn/Gln) amidotransferase subunit B (A4IVY4; by sequence model)
- Frankia casuarinae (strain DSM 45818 / CECT 9043 / HFP020203 / CcI3): gatB, Aspartyl/glutamyl-tRNA(Asn/Gln) amidotransferase subunit B (Q2J6U8; by sequence model)
- Fusobacterium nucleatum subsp. nucleatum (strain ATCC 25586 / DSM 15643 / BCRC 10681 / CIP 101130 / JCM 8532 / KCTC 2640 / LMG 13131 / VPI 4355): gatB, Aspartyl/glutamyl-tRNA(Asn/Gln) amidotransferase subunit B (Q8R680; by sequence model)
- Geobacillus kaustophilus (strain HTA426): gatB, Aspartyl/glutamyl-tRNA(Asn/Gln) amidotransferase subunit B (Q5L3B2; by sequence model)
- Geobacillus stearothermophilus (Bacillus stearothermophilus): gatB, Aspartyl/glutamyl-tRNA(Asn/Gln) amidotransferase subunit B (Q93LE1; by sequence model)
- Geobacillus thermodenitrificans (strain NG80-2): gatB, Aspartyl/glutamyl-tRNA(Asn/Gln) amidotransferase subunit B (A4IJZ3; by sequence model)
- Geobacter metallireducens (strain ATCC 53774 / DSM 7210 / GS-15): gatB, Aspartyl/glutamyl-tRNA(Asn/Gln) amidotransferase subunit B (Q39ZK2; by sequence model)
- Geobacter sp. (strain M21): gatB, Aspartyl/glutamyl-tRNA(Asn/Gln) amidotransferase subunit B (C6E6Z3; by sequence model)
- Geobacter sulfurreducens (strain ATCC 51573 / DSM 12127 / PCA): gatB, Aspartyl/glutamyl-tRNA(Asn/Gln) amidotransferase subunit B (P61343; by sequence model)
- Geotalea daltonii (strain DSM 22248 / JCM 15807 / FRC-32) (Geobacter daltonii): gatB, Aspartyl/glutamyl-tRNA(Asn/Gln) amidotransferase subunit B (B9LZ19; by sequence model)
- Geotalea uraniireducens (strain Rf4) (Geobacter uraniireducens): gatB, Aspartyl/glutamyl-tRNA(Asn/Gln) amidotransferase subunit B (A5G9J8; by sequence model)
- Gillisella ampelina (strain ATCC BAA-846 / DSM 112012 / S4) (Agrobacterium vitis): gatB, Aspartyl/glutamyl-tRNA(Asn/Gln) amidotransferase subunit B (B9JVJ7; by sequence model)
- Gloeobacter violaceus (strain ATCC 29082 / PCC 7421): gatB, Aspartyl/glutamyl-tRNA(Asn/Gln) amidotransferase subunit B (Q7NI42; by sequence model)
- Gloeothece citriformis (strain PCC 7424) (Cyanothece sp. (strain PCC 7424)): gatB, Aspartyl/glutamyl-tRNA(Asn/Gln) amidotransferase subunit B (B7KGN0; by sequence model)
- Gluconobacter oxydans (strain 621H) (Gluconobacter suboxydans): gatB, Aspartyl/glutamyl-tRNA(Asn/Gln) amidotransferase subunit B (Q5FND4; by sequence model)
- Granulibacter bethesdensis (strain ATCC BAA-1260 / CGDNIH1): gatB, Aspartyl/glutamyl-tRNA(Asn/Gln) amidotransferase subunit B (Q0BTK1; by sequence model)
- Hahella chejuensis (strain KCTC 2396): gatB, Aspartyl/glutamyl-tRNA(Asn/Gln) amidotransferase subunit B (Q2SBG4; by sequence model)
- Halalkalibacterium halodurans (strain ATCC BAA-125 / DSM 18197 / FERM 7344 / JCM 9153 / C-125) (Bacillus halodurans): gatB, Aspartyl/glutamyl-tRNA(Asn/Gln) amidotransferase subunit B (Q9Z9X0; by sequence model)
- Haloarcula marismortui (strain ATCC 43049 / DSM 3752 / JCM 8966 / VKM B-1809) (Halobacterium marismortui): gatB, Aspartyl/glutamyl-tRNA(Asn/Gln) amidotransferase subunit B (Q5V1P6; by sequence model)
- Halobacterium salinarum (strain ATCC 700922 / JCM 11081 / NRC-1) (Halobacterium halobium): gatB, Aspartyl/glutamyl-tRNA(Asn/Gln) amidotransferase subunit B (Q9HS93; by sequence model)
- Haloquadratum walsbyi (strain DSM 16790 / HBSQ001): gatB, Aspartyl/glutamyl-tRNA(Asn/Gln) amidotransferase subunit B (Q18KP9; by sequence model)
- Halorhodospira halophila (strain DSM 244 / SL1) (Ectothiorhodospira halophila (strain DSM 244 / SL1)): gatB, Aspartyl/glutamyl-tRNA(Asn/Gln) amidotransferase subunit B (A1WVR6; by sequence model)
- Helicobacter hepaticus (strain ATCC 51449 / 3B1): gatB, Aspartyl/glutamyl-tRNA(Asn/Gln) amidotransferase subunit B (Q7VI13; by sequence model)
- Helicobacter pylori (strain ATCC 700392 / 26695) (Campylobacter pylori): gatB, Aspartyl/glutamyl-tRNA(Asn/Gln) amidotransferase subunit B (O25372; by sequence model)
- Helicobacter pylori (strain HPAG1): gatB, Aspartyl/glutamyl-tRNA(Asn/Gln) amidotransferase subunit B (Q1CTL2; by sequence model)
- Helicobacter pylori (strain J99 / ATCC 700824) (Campylobacter pylori J99): gatB, Aspartyl/glutamyl-tRNA(Asn/Gln) amidotransferase subunit B (Q9ZLH6; by sequence model)
- Herminiimonas arsenicoxydans: gatB, Aspartyl/glutamyl-tRNA(Asn/Gln) amidotransferase subunit B (A4G1L3; by sequence model)
- Herpetosiphon aurantiacus (strain ATCC 23779 / DSM 785 / 114-95): gatB, Aspartyl/glutamyl-tRNA(Asn/Gln) amidotransferase subunit B (A9B5C4; by sequence model)
- Hydrogenovibrio crunogenus (strain DSM 25203 / XCL-2) (Thiomicrospira crunogena): gatB, Aspartyl/glutamyl-tRNA(Asn/Gln) amidotransferase subunit B (Q31F54; by sequence model)
- Jannaschia sp. (strain CCS1): gatB, Aspartyl/glutamyl-tRNA(Asn/Gln) amidotransferase subunit B (Q28R79; by sequence model)
- Janthinobacterium sp. (strain Marseille) (Minibacterium massiliensis): gatB, Aspartyl/glutamyl-tRNA(Asn/Gln) amidotransferase subunit B (A6SUD6; by sequence model)
- Kineococcus radiotolerans (strain ATCC BAA-149 / DSM 14245 / SRS30216): gatB, Aspartyl/glutamyl-tRNA(Asn/Gln) amidotransferase subunit B (A6W7L8; by sequence model)
- Lachnoclostridium phytofermentans (strain ATCC 700394 / DSM 18823 / ISDg) (Clostridium phytofermentans): gatB, Aspartyl/glutamyl-tRNA(Asn/Gln) amidotransferase subunit B (A9KJ27; by sequence model)
- Lachnospira eligens (strain ATCC 27750 / DSM 3376 / VPI C15-48 / C15-B4) (Eubacterium eligens): gatB, Aspartyl/glutamyl-tRNA(Asn/Gln) amidotransferase subunit B (C4Z3J5; by sequence model)
- Lacticaseibacillus casei (strain BL23) (Lactobacillus casei): gatB, Aspartyl/glutamyl-tRNA(Asn/Gln) amidotransferase subunit B (B3WD58; by sequence model)
- Lacticaseibacillus paracasei (strain ATCC 334 / BCRC 17002 / CCUG 31169 / CIP 107868 / KCTC 3260 / NRRL B-441) (Lactobacillus paracasei): gatB, Aspartyl/glutamyl-tRNA(Asn/Gln) amidotransferase subunit B (Q03AB9; by sequence model)
- Lactiplantibacillus plantarum (strain ATCC BAA-793 / NCIMB 8826 / WCFS1) (Lactobacillus plantarum): gatB, Aspartyl/glutamyl-tRNA(Asn/Gln) amidotransferase subunit B (Q88XP6; by sequence model)
- Lactobacillus acidophilus (strain ATCC 700396 / NCK56 / N2 / NCFM): gatB, Aspartyl/glutamyl-tRNA(Asn/Gln) amidotransferase subunit B (Q5FLL0; by sequence model)
- Lactobacillus delbrueckii subsp. bulgaricus (strain ATCC 11842 / DSM 20081 / BCRC 10696 / JCM 1002 / NBRC 13953 / NCIMB 11778 / NCTC 12712 / WDCM 00102 / Lb 14): gatB, Aspartyl/glutamyl-tRNA(Asn/Gln) amidotransferase subunit B (Q1GBF3; by sequence model)
- Lactobacillus delbrueckii subsp. bulgaricus (strain ATCC BAA-365 / Lb-18): gatB, Aspartyl/glutamyl-tRNA(Asn/Gln) amidotransferase subunit B (Q04BV6; by sequence model)
- Lactobacillus gasseri (strain ATCC 33323 / DSM 20243 / BCRC 14619 / CIP 102991 / JCM 1131 / KCTC 3163 / NCIMB 11718 / NCTC 13722 / AM63): gatB, Aspartyl/glutamyl-tRNA(Asn/Gln) amidotransferase subunit B (Q041K6; by sequence model)
- Lactobacillus helveticus (strain DPC 4571): gatB, Aspartyl/glutamyl-tRNA(Asn/Gln) amidotransferase subunit B (A8YTZ7; by sequence model)
- Lactobacillus johnsonii (strain CNCM I-12250 / La1 / NCC 533): gatB, Aspartyl/glutamyl-tRNA(Asn/Gln) amidotransferase subunit B (P61344; by sequence model)
- Lactococcus lactis subsp. cremoris (strain MG1363): gatB, Aspartyl/glutamyl-tRNA(Asn/Gln) amidotransferase subunit B (A2RHP6; by sequence model)
- Lactococcus lactis subsp. cremoris (strain SK11): gatB, Aspartyl/glutamyl-tRNA(Asn/Gln) amidotransferase subunit B (Q032T2; by sequence model)
- Lactococcus lactis subsp. lactis (strain IL1403) (Streptococcus lactis): gatB, Aspartyl/glutamyl-tRNA(Asn/Gln) amidotransferase subunit B (Q9CJ41; by sequence model)
- Laribacter hongkongensis (strain HLHK9): gatB, Aspartyl/glutamyl-tRNA(Asn/Gln) amidotransferase subunit B (C1D5M8; by sequence model)
- Latilactobacillus sakei subsp. sakei (strain 23K) (Lactobacillus sakei subsp. sakei): gatB, Aspartyl/glutamyl-tRNA(Asn/Gln) amidotransferase subunit B (Q38VD0; by sequence model)
- Lawsonia intracellularis (strain PHE/MN1-00): gatB, Aspartyl/glutamyl-tRNA(Asn/Gln) amidotransferase subunit B (Q1MPL6; by sequence model)
- Legionella pneumophila (strain Corby): gatB, Aspartyl/glutamyl-tRNA(Asn/Gln) amidotransferase subunit B (A5ICP3; by sequence model)
- Legionella pneumophila (strain Lens): gatB, Aspartyl/glutamyl-tRNA(Asn/Gln) amidotransferase subunit B (Q5WVV9; by sequence model)
- Legionella pneumophila (strain Paris): gatB, Aspartyl/glutamyl-tRNA(Asn/Gln) amidotransferase subunit B (Q5X4H4; by sequence model)
- Legionella pneumophila subsp. pneumophila (strain Philadelphia 1 / ATCC 33152 / DSM 7513): gatB, Aspartyl/glutamyl-tRNA(Asn/Gln) amidotransferase subunit B (Q5ZUQ6; by sequence model)
- Leifsonia xyli subsp. xyli (strain CTCB07): gatB, Aspartyl/glutamyl-tRNA(Asn/Gln) amidotransferase subunit B (Q6AEE9; by sequence model)
- Leptospira biflexa serovar Patoc (strain Patoc 1 / ATCC 23582 / Paris): gatB, Aspartyl/glutamyl-tRNA(Asn/Gln) amidotransferase subunit B (B0SNZ7; by sequence model)
- Leptospira biflexa serovar Patoc (strain Patoc 1 / Ames): gatB, Aspartyl/glutamyl-tRNA(Asn/Gln) amidotransferase subunit B (B0SFE8; by sequence model)
- Leptospira borgpetersenii serovar Hardjo-bovis (strain JB197): gatB, Aspartyl/glutamyl-tRNA(Asn/Gln) amidotransferase subunit B (Q04PH9; by sequence model)
- Leptospira borgpetersenii serovar Hardjo-bovis (strain L550): gatB, Aspartyl/glutamyl-tRNA(Asn/Gln) amidotransferase subunit B (Q055U6; by sequence model)
- Leptospira interrogans serogroup Icterohaemorrhagiae serovar Lai (strain 56601): gatB, Aspartyl/glutamyl-tRNA(Asn/Gln) amidotransferase subunit B (Q8F9D9; by sequence model)
- Leptospira interrogans serogroup Icterohaemorrhagiae serovar copenhageni (strain Fiocruz L1-130): gatB, Aspartyl/glutamyl-tRNA(Asn/Gln) amidotransferase subunit B (Q72VS5; by sequence model)
- Levilactobacillus brevis (strain ATCC 367 / BCRC 12310 / CIP 105137 / JCM 1170 / LMG 11437 / NCIMB 947 / NCTC 947) (Lactobacillus brevis): gatB, Aspartyl/glutamyl-tRNA(Asn/Gln) amidotransferase subunit B (Q03Q17; by sequence model)
- Ligilactobacillus salivarius (strain UCC118) (Lactobacillus salivarius): gatB, Aspartyl/glutamyl-tRNA(Asn/Gln) amidotransferase subunit B (Q1WSI0; by sequence model)
- Limosilactobacillus fermentum (strain NBRC 3956 / LMG 18251) (Lactobacillus fermentum): gatB, Aspartyl/glutamyl-tRNA(Asn/Gln) amidotransferase subunit B (B2GDS5; by sequence model)
- Limosilactobacillus reuteri (strain DSM 20016) (Lactobacillus reuteri): gatB, Aspartyl/glutamyl-tRNA(Asn/Gln) amidotransferase subunit B (A5VLG2; by sequence model)
- Limosilactobacillus reuteri subsp. reuteri (strain JCM 1112) (Lactobacillus reuteri): gatB, Aspartyl/glutamyl-tRNA(Asn/Gln) amidotransferase subunit B (B2G8T5; by sequence model)
- Listeria innocua serovar 6a (strain ATCC BAA-680 / CLIP 11262): gatB, Aspartyl/glutamyl-tRNA(Asn/Gln) amidotransferase subunit B (Q92AQ4; by sequence model)
- Listeria monocytogenes serotype 4a (strain HCC23): gatB, Aspartyl/glutamyl-tRNA(Asn/Gln) amidotransferase subunit B (B8DFG9; by sequence model)
- Listeria monocytogenes serotype 4b (strain CLIP80459): gatB, Aspartyl/glutamyl-tRNA(Asn/Gln) amidotransferase subunit B (C1KW53; by sequence model)
- Listeria monocytogenes serotype 4b (strain F2365): gatB, Aspartyl/glutamyl-tRNA(Asn/Gln) amidotransferase subunit B (Q71YR4; by sequence model)
- Listeria monocytogenes serovar 1/2a (strain ATCC BAA-679 / EGD-e): gatB, Aspartyl/glutamyl-tRNA(Asn/Gln) amidotransferase subunit B (Q8Y6D3; by sequence model)
- Listeria welshimeri serovar 6b (strain ATCC 35897 / DSM 20650 / CCUG 15529 / CIP 8149 / NCTC 11857 / SLCC 5334 / V8): gatB, Aspartyl/glutamyl-tRNA(Asn/Gln) amidotransferase subunit B (A0AJK7; by sequence model)
- Lysinibacillus sphaericus (strain C3-41): gatB, Aspartyl/glutamyl-tRNA(Asn/Gln) amidotransferase subunit B (B1HTX0; by sequence model)
- Macrococcoides caseolyticum (strain JCSC5402) (Macrococcus caseolyticus): gatB, Aspartyl/glutamyl-tRNA(Asn/Gln) amidotransferase subunit B (B9E825; by sequence model)
- Malacoplasma penetrans (strain HF-2) (Mycoplasma penetrans): gatB, Aspartyl/glutamyl-tRNA(Asn/Gln) amidotransferase subunit B (Q8EWJ2; by sequence model)
- Marinobacter nauticus (strain ATCC 700491 / DSM 11845 / VT8) (Marinobacter aquaeolei): gatB, Aspartyl/glutamyl-tRNA(Asn/Gln) amidotransferase subunit B (A1U487; by sequence model)
- Marinomonas sp. (strain MWYL1): gatB, Aspartyl/glutamyl-tRNA(Asn/Gln) amidotransferase subunit B (A6VWM9; by sequence model)
- Mesoplasma florum (strain ATCC 33453 / NBRC 100688 / NCTC 11704 / L1) (Acholeplasma florum): gatB, Aspartyl/glutamyl-tRNA(Asn/Gln) amidotransferase subunit B (Q6F1V4; by sequence model)
- Mesorhizobium japonicum (strain LMG 29417 / CECT 9101 / MAFF 303099) (Mesorhizobium loti (strain MAFF 303099)): gatB, Aspartyl/glutamyl-tRNA(Asn/Gln) amidotransferase subunit B (Q98ND3; by sequence model)
- Methanobrevibacter smithii (strain ATCC 35061 / DSM 861 / OCM 144 / PS): gatB, Aspartyl/glutamyl-tRNA(Asn/Gln) amidotransferase subunit B (A5UM78; by sequence model)
- Methanocaldococcus jannaschii (strain ATCC 43067 / DSM 2661 / JAL-1 / JCM 10045 / NBRC 100440) (Methanococcus jannaschii): gatB, Aspartyl/glutamyl-tRNA(Asn/Gln) amidotransferase subunit B (Q57624; by sequence model)
- Methanococcoides burtonii (strain DSM 6242 / NBRC 107633 / OCM 468 / ACE-M): gatB, Aspartyl/glutamyl-tRNA(Asn/Gln) amidotransferase subunit B (Q12VH2; by sequence model)
- Methanococcus aeolicus (strain ATCC BAA-1280 / DSM 17508 / OCM 812 / Nankai-3): gatB, Aspartyl/glutamyl-tRNA(Asn/Gln) amidotransferase subunit B (A6UU57; by sequence model)
- Methanococcus maripaludis (strain C5 / ATCC BAA-1333): gatB, Aspartyl/glutamyl-tRNA(Asn/Gln) amidotransferase subunit B (A4FXX9; by sequence model)
- Methanococcus maripaludis (strain C6 / ATCC BAA-1332): gatB, Aspartyl/glutamyl-tRNA(Asn/Gln) amidotransferase subunit B (A9AAZ8; by sequence model)
- Methanococcus maripaludis (strain C7 / ATCC BAA-1331): gatB, Aspartyl/glutamyl-tRNA(Asn/Gln) amidotransferase subunit B (A6VFN7; by sequence model)
- Methanococcus maripaludis (strain DSM 14266 / JCM 13030 / NBRC 101832 / S2 / LL): gatB, Aspartyl/glutamyl-tRNA(Asn/Gln) amidotransferase subunit B (P61350; by sequence model)
- Methanococcus vannielii (strain ATCC 35089 / DSM 1224 / JCM 13029 / OCM 148 / SB): gatB, Aspartyl/glutamyl-tRNA(Asn/Gln) amidotransferase subunit B (A6UNT0; by sequence model)
- Methanopyrus kandleri (strain AV19 / DSM 6324 / JCM 9639 / NBRC 100938): gatB, Aspartyl/glutamyl-tRNA(Asn/Gln) amidotransferase subunit B (Q8TWS2; by sequence model)
- Methanoregula boonei (strain DSM 21154 / JCM 14090 / 6A8): gatB, Aspartyl/glutamyl-tRNA(Asn/Gln) amidotransferase subunit B (A7I6L5; by sequence model)
- Methanosarcina acetivorans (strain ATCC 35395 / DSM 2834 / JCM 12185 / C2A): gatB, Aspartyl/glutamyl-tRNA(Asn/Gln) amidotransferase subunit B (Q8THJ0; by sequence model)
- Methanosarcina barkeri (strain Fusaro / DSM 804): gatB, Aspartyl/glutamyl-tRNA(Asn/Gln) amidotransferase subunit B (Q46E34; by sequence model)
- Methanosarcina mazei (strain ATCC BAA-159 / DSM 3647 / Goe1 / Go1 / JCM 11833 / OCM 88) (Methanosarcina frisia): gatB, Aspartyl/glutamyl-tRNA(Asn/Gln) amidotransferase subunit B (Q8PXJ0; by sequence model)
- Methanosphaera stadtmanae (strain ATCC 43021 / DSM 3091 / JCM 11832 / MCB-3): gatB, Aspartyl/glutamyl-tRNA(Asn/Gln) amidotransferase subunit B (Q2NHE8; by sequence model)
- Methanospirillum hungatei JF-1 (strain ATCC 27890 / DSM 864 / NBRC 100397 / JF-1): gatB, Aspartyl/glutamyl-tRNA(Asn/Gln) amidotransferase subunit B (Q2FQM1; by sequence model)
- Methanothermobacter thermautotrophicus (strain ATCC 29096 / DSM 1053 / JCM 10044 / NBRC 100330 / Delta H) (Methanobacterium thermoautotrophicum): gatB, Aspartyl/glutamyl-tRNA(Asn/Gln) amidotransferase subunit B (O27341; by sequence model)
- Methylacidiphilum infernorum (isolate V4) (Methylokorus infernorum (strain V4)): gatB, Aspartyl/glutamyl-tRNA(Asn/Gln) amidotransferase subunit B (B3DWT5; by sequence model)
- Methylobacillus flagellatus (strain ATCC 51484 / DSM 6875 / VKM B-1610 / KT): gatB, Aspartyl/glutamyl-tRNA(Asn/Gln) amidotransferase subunit B (Q1GYD4; by sequence model)
- Methylobacterium nodulans (strain LMG 21967 / CNCM I-2342 / ORS 2060): gatB, Aspartyl/glutamyl-tRNA(Asn/Gln) amidotransferase subunit B (B8IL55; by sequence model)
- Methylobacterium radiotolerans (strain ATCC 27329 / DSM 1819 / JCM 2831 / NBRC 15690 / NCIMB 10815 / 0-1): gatB, Aspartyl/glutamyl-tRNA(Asn/Gln) amidotransferase subunit B (B1LUB2; by sequence model)
- Methylobacterium sp. (strain 4-46): gatB, Aspartyl/glutamyl-tRNA(Asn/Gln) amidotransferase subunit B (B0UHC4; by sequence model)
- Methylocella silvestris (strain DSM 15510 / CIP 108128 / LMG 27833 / NCIMB 13906 / BL2): gatB, Aspartyl/glutamyl-tRNA(Asn/Gln) amidotransferase subunit B (B8EPC0; by sequence model)
- Methylococcus capsulatus (strain ATCC 33009 / NCIMB 11132 / Bath): gatB, Aspartyl/glutamyl-tRNA(Asn/Gln) amidotransferase subunit B (Q60CK9; by sequence model)
- Methylorubrum extorquens (strain CM4 / NCIMB 13688) (Methylobacterium extorquens): gatB, Aspartyl/glutamyl-tRNA(Asn/Gln) amidotransferase subunit B (B7KTR5; by sequence model)
- Methylorubrum extorquens (strain PA1) (Methylobacterium extorquens): gatB, Aspartyl/glutamyl-tRNA(Asn/Gln) amidotransferase subunit B (A9VWZ8; by sequence model)
- Methylorubrum populi (strain ATCC BAA-705 / NCIMB 13946 / BJ001) (Methylobacterium populi): gatB, Aspartyl/glutamyl-tRNA(Asn/Gln) amidotransferase subunit B (B1ZIK6; by sequence model)
- Moorella thermoacetica (strain ATCC 39073 / JCM 9320): gatB, Aspartyl/glutamyl-tRNA(Asn/Gln) amidotransferase subunit B (Q2RGY5; by sequence model)
- Moraxella catarrhalis (Branhamella catarrhalis): gatB, Aspartyl/glutamyl-tRNA(Asn/Gln) amidotransferase subunit B (Q49092; by sequence model)
- Mycobacterium avium (strain 104): gatB, Aspartyl/glutamyl-tRNA(Asn/Gln) amidotransferase subunit B (A0QJD1; by sequence model)
- Mycobacterium bovis (strain ATCC BAA-935 / AF2122/97): gatB, Aspartyl/glutamyl-tRNA(Asn/Gln) amidotransferase subunit B (P64200; by sequence model)
- Mycobacterium bovis (strain BCG / Pasteur 1173P2): gatB, Aspartyl/glutamyl-tRNA(Asn/Gln) amidotransferase subunit B (A1KN04; by sequence model)
- Mycobacterium bovis (strain BCG / Tokyo 172 / ATCC 35737 / TMC 1019): gatB, Aspartyl/glutamyl-tRNA(Asn/Gln) amidotransferase subunit B (C1AGC5; by sequence model)
- Mycobacterium leprae (strain Br4923): gatB, Aspartyl/glutamyl-tRNA(Asn/Gln) amidotransferase subunit B (B8ZS22; by sequence model)
- Mycobacterium leprae (strain TN): gatB, Aspartyl/glutamyl-tRNA(Asn/Gln) amidotransferase subunit B (O33107; by sequence model)
- Mycobacterium sp. (strain JLS): gatB, Aspartyl/glutamyl-tRNA(Asn/Gln) amidotransferase subunit B (A3PXN5; by sequence model)
- Mycobacterium sp. (strain KMS): gatB, Aspartyl/glutamyl-tRNA(Asn/Gln) amidotransferase subunit B (A1UE81; by sequence model)
- Mycobacterium sp. (strain MCS): gatB, Aspartyl/glutamyl-tRNA(Asn/Gln) amidotransferase subunit B (Q1BAT1; by sequence model)
- Mycobacterium tuberculosis (strain ATCC 25177 / H37Ra): gatB, Aspartyl/glutamyl-tRNA(Asn/Gln) amidotransferase subunit B (A5U721; by sequence model)
- Mycobacterium tuberculosis (strain ATCC 25618 / H37Rv): gatB, Aspartyl/glutamyl-tRNA(Asn/Gln) amidotransferase subunit B (P9WN61; by sequence model)
- Mycobacterium tuberculosis (strain CDC 1551 / Oshkosh): gatB, Aspartyl/glutamyl-tRNA(Asn/Gln) amidotransferase subunit B (P9WN60; by sequence model)
- Mycolicibacterium paratuberculosis (strain ATCC BAA-968 / K-10) (Mycobacterium paratuberculosis): gatB, Aspartyl/glutamyl-tRNA(Asn/Gln) amidotransferase subunit B (P61346; by sequence model)
- Mycolicibacterium smegmatis (strain ATCC 700084 / mc(2)155) (Mycobacterium smegmatis): gatB, Aspartyl/glutamyl-tRNA(Asn/Gln) amidotransferase subunit B (A0QUX1; by sequence model)
- Mycoplasma capricolum subsp. capricolum (strain California kid / ATCC 27343 / NCTC 10154): gatB, Aspartyl/glutamyl-tRNA(Asn/Gln) amidotransferase subunit B (Q2SRE4; by sequence model)
- Mycoplasma mobile (strain ATCC 43663 / 163K / NCTC 11711) (Mesomycoplasma mobile): gatB, Aspartyl/glutamyl-tRNA(Asn/Gln) amidotransferase subunit B (Q6KHR6; by sequence model)
- Mycoplasma mycoides subsp. mycoides SC (strain CCUG 32753 / NCTC 10114 / PG1): gatB, Aspartyl/glutamyl-tRNA(Asn/Gln) amidotransferase subunit B (P61345; by sequence model)
- Mycoplasmoides gallisepticum (strain R(low / passage 15 / clone 2)) (Mycoplasma gallisepticum): gatB, Aspartyl/glutamyl-tRNA(Asn/Gln) amidotransferase subunit B (Q7NAN0; by sequence model)
- Mycoplasmoides genitalium (strain ATCC 33530 / DSM 19775 / NCTC 10195 / G37) (Mycoplasma genitalium): gatB, Aspartyl/glutamyl-tRNA(Asn/Gln) amidotransferase subunit B (P47346; by sequence model)
- Mycoplasmoides pneumoniae (strain ATCC 29342 / M129 / Subtype 1) (Mycoplasma pneumoniae): gatB, Aspartyl/glutamyl-tRNA(Asn/Gln) amidotransferase subunit B (P75533; by sequence model)
- Mycoplasmopsis agalactiae (strain NCTC 10123 / CIP 59.7 / PG2) (Mycoplasma agalactiae): gatB, Aspartyl/glutamyl-tRNA(Asn/Gln) amidotransferase subunit B (A5IZF7; by sequence model)
- Mycoplasmopsis pulmonis (strain UAB CTIP) (Mycoplasma pulmonis): gatB, Aspartyl/glutamyl-tRNA(Asn/Gln) amidotransferase subunit B (Q98R09; by sequence model)
- Mycoplasmopsis synoviae (strain 53) (Mycoplasma synoviae): gatB, Aspartyl/glutamyl-tRNA(Asn/Gln) amidotransferase subunit B (Q4A6V9; by sequence model)
- Myxococcus xanthus (strain DK1622): gatB, Aspartyl/glutamyl-tRNA(Asn/Gln) amidotransferase subunit B (Q1DCA2; by sequence model)
- Natronomonas pharaonis (strain ATCC 35678 / DSM 2160 / CIP 103997 / JCM 8858 / NBRC 14720 / NCIMB 2260 / Gabara) (Halobacterium pharaonis): gatB, Aspartyl/glutamyl-tRNA(Asn/Gln) amidotransferase subunit B (Q3IT33; by sequence model)
- Neisseria gonorrhoeae (strain ATCC 700825 / FA 1090): gatB, Aspartyl/glutamyl-tRNA(Asn/Gln) amidotransferase subunit B (Q5F8V0; by sequence model)
- Neisseria gonorrhoeae (strain NCCP11945): gatB, Aspartyl/glutamyl-tRNA(Asn/Gln) amidotransferase subunit B (B4RM87; by sequence model)
- Neisseria meningitidis serogroup A / serotype 4A (strain DSM 15465 / Z2491): gatB, Aspartyl/glutamyl-tRNA(Asn/Gln) amidotransferase subunit B (Q9JTZ3; by sequence model)
- Neisseria meningitidis serogroup B (strain ATCC BAA-335 / MC58): gatB, Aspartyl/glutamyl-tRNA(Asn/Gln) amidotransferase subunit B (Q9JYZ7; by sequence model)
- Neisseria meningitidis serogroup C (strain 053442): gatB, Aspartyl/glutamyl-tRNA(Asn/Gln) amidotransferase subunit B (A9M005; by sequence model)
- Neisseria meningitidis serogroup C / serotype 2a (strain ATCC 700532 / DSM 15464 / FAM18): gatB, Aspartyl/glutamyl-tRNA(Asn/Gln) amidotransferase subunit B (A1KUI0; by sequence model)
- Nitratidesulfovibrio vulgaris (strain ATCC 29579 / DSM 644 / CCUG 34227 / NCIMB 8303 / VKM B-1760 / Hildenborough) (Desulfovibrio vulgaris): gatB, Aspartyl/glutamyl-tRNA(Asn/Gln) amidotransferase subunit B (Q72AV5; by sequence model)
- Nitratidesulfovibrio vulgaris (strain DP4) (Desulfovibrio vulgaris): gatB, Aspartyl/glutamyl-tRNA(Asn/Gln) amidotransferase subunit B (A1VCY2; by sequence model)
- Nitratidesulfovibrio vulgaris (strain DSM 19637 / Miyazaki F) (Desulfovibrio vulgaris): gatB, Aspartyl/glutamyl-tRNA(Asn/Gln) amidotransferase subunit B (B8DKV6; by sequence model)
- Nitrobacter hamburgensis (strain DSM 10229 / NCIMB 13809 / X14): gatB, Aspartyl/glutamyl-tRNA(Asn/Gln) amidotransferase subunit B (Q1QL34; by sequence model)
- Nitrobacter winogradskyi (strain ATCC 25391 / DSM 10237 / CIP 104748 / NCIMB 11846 / Nb-255): gatB, Aspartyl/glutamyl-tRNA(Asn/Gln) amidotransferase subunit B (Q3SR35; by sequence model)
- Nitrosococcus oceani (strain ATCC 19707 / BCRC 17464 / JCM 30415 / NCIMB 11848 / C-107): gatB, Aspartyl/glutamyl-tRNA(Asn/Gln) amidotransferase subunit B (Q3J9M1; by sequence model)
- Nitrosomonas europaea (strain ATCC 19718 / CIP 103999 / KCTC 2705 / NBRC 14298): gatB, Aspartyl/glutamyl-tRNA(Asn/Gln) amidotransferase subunit B (Q82T56; by sequence model)
- Nitrosomonas eutropha (strain DSM 101675 / C91 / Nm57): gatB, Aspartyl/glutamyl-tRNA(Asn/Gln) amidotransferase subunit B (Q0AFP3; by sequence model)
- Nitrosospira multiformis (strain ATCC 25196 / NCIMB 11849 / C 71): gatB, Aspartyl/glutamyl-tRNA(Asn/Gln) amidotransferase subunit B (Q2YC90; by sequence model)
- Nocardia farcinica (strain IFM 10152): gatB, Aspartyl/glutamyl-tRNA(Asn/Gln) amidotransferase subunit B (Q5YRV4; by sequence model)
- Nocardioides sp. (strain ATCC BAA-499 / JS614): gatB, Aspartyl/glutamyl-tRNA(Asn/Gln) amidotransferase subunit B (A1SMA0; by sequence model)
- Nostoc punctiforme (strain ATCC 29133 / PCC 73102): gatB, Aspartyl/glutamyl-tRNA(Asn/Gln) amidotransferase subunit B (B2J8F0; by sequence model)
- Nostoc sp. (strain PCC 7120 / SAG 25.82 / UTEX 2576): gatB, Aspartyl/glutamyl-tRNA(Asn/Gln) amidotransferase subunit B (Q8YX22; by sequence model)
- Novosphingobium aromaticivorans (strain ATCC 700278 / DSM 12444 / CCUG 56034 / CIP 105152 / NBRC 16084 / F199): gatB, Aspartyl/glutamyl-tRNA(Asn/Gln) amidotransferase subunit B (Q2G4F6; by sequence model)
- Oceanobacillus iheyensis (strain DSM 14371 / CIP 107618 / JCM 11309 / KCTC 3954 / HTE831): gatB, Aspartyl/glutamyl-tRNA(Asn/Gln) amidotransferase subunit B (Q8ES77; by sequence model)
- Oenococcus oeni (strain ATCC BAA-331 / PSU-1): gatB, Aspartyl/glutamyl-tRNA(Asn/Gln) amidotransferase subunit B (Q04DD2; by sequence model)
- Oleidesulfovibrio alaskensis (strain ATCC BAA-1058 / DSM 17464 / G20) (Desulfovibrio alaskensis): gatB, Aspartyl/glutamyl-tRNA(Asn/Gln) amidotransferase subunit B (Q30Y35; by sequence model)
- Opitutus terrae (strain DSM 11246 / JCM 15787 / PB90-1): gatB, Aspartyl/glutamyl-tRNA(Asn/Gln) amidotransferase subunit B (B1ZQN4; by sequence model)
- Orientia tsutsugamushi (strain Boryong) (Rickettsia tsutsugamushi): gatB, Aspartyl/glutamyl-tRNA(Asn/Gln) amidotransferase subunit B (A5CEC9; by sequence model)
- Orientia tsutsugamushi (strain Ikeda) (Rickettsia tsutsugamushi): gatB, Aspartyl/glutamyl-tRNA(Asn/Gln) amidotransferase subunit B (B3CQQ8; by sequence model)
- Paenarthrobacter aurescens (strain TC1): gatB, Aspartyl/glutamyl-tRNA(Asn/Gln) amidotransferase subunit B (A1R4R2; by sequence model)
- Paraburkholderia phymatum (strain DSM 17167 / CIP 108236 / LMG 21445 / STM815) (Burkholderia phymatum): gatB, Aspartyl/glutamyl-tRNA(Asn/Gln) amidotransferase subunit B (B2JJW3; by sequence model)
- Paraburkholderia phytofirmans (strain DSM 17436 / LMG 22146 / PsJN) (Burkholderia phytofirmans): gatB, Aspartyl/glutamyl-tRNA(Asn/Gln) amidotransferase subunit B (B2T1M5; by sequence model)
- Paraburkholderia xenovorans (strain LB400): gatB, Aspartyl/glutamyl-tRNA(Asn/Gln) amidotransferase subunit B (Q146Y4; by sequence model)
- Paramagnetospirillum magneticum (strain ATCC 700264 / AMB-1) (Magnetospirillum magneticum): gatB, Aspartyl/glutamyl-tRNA(Asn/Gln) amidotransferase subunit B (Q2W6Y7; by sequence model)
- Parasynechococcus marenigrum (strain WH8102): gatB, Aspartyl/glutamyl-tRNA(Asn/Gln) amidotransferase subunit B (Q7U3S3; by sequence model)
- Pediococcus pentosaceus (strain ATCC 25745 / CCUG 21536 / LMG 10740 / 183-1w): gatB, Aspartyl/glutamyl-tRNA(Asn/Gln) amidotransferase subunit B (Q03EG6; by sequence model)
- Pelagibacter ubique (strain HTCC1062): gatB, Aspartyl/glutamyl-tRNA(Asn/Gln) amidotransferase subunit B (Q4FLQ8; by sequence model)
- Pelobacter propionicus (strain DSM 2379 / NBRC 103807 / OttBd1): gatB, Aspartyl/glutamyl-tRNA(Asn/Gln) amidotransferase subunit B (A1ATL4; by sequence model)
- Pelodictyon phaeoclathratiforme (strain DSM 5477 / BU-1): gatB, Aspartyl/glutamyl-tRNA(Asn/Gln) amidotransferase subunit B (B4SBR1; by sequence model)
- Pelotomaculum thermopropionicum (strain DSM 13744 / JCM 10971 / SI): gatB, Aspartyl/glutamyl-tRNA(Asn/Gln) amidotransferase subunit B (A5CZ96; by sequence model)
- Persephonella marina (strain DSM 14350 / EX-H1): gatB, Aspartyl/glutamyl-tRNA(Asn/Gln) amidotransferase subunit B (C0QUH9; by sequence model)
- Picosynechococcus sp. (strain ATCC 27264 / PCC 7002 / PR-6) (Agmenellum quadruplicatum): gatB, Aspartyl/glutamyl-tRNA(Asn/Gln) amidotransferase subunit B (B1XKN8; by sequence model)

These participants make up RHEA:57916: L-aspartyl-tRNA(Asn) + ATP = 4-phospho-L-aspartyl-tRNA(Asn) + ADP + H(+)
Comment: RHEA:57916 part of RHEA:14513 (part 2 of 3)
